Caption: Schematic representation of X. dendrorhous mutant strains. (A) In the mutant XdCop6, the native astaxanthin pathway has not been modified but the gene Cop6 has been integrated in the rDNA of the yeast allowing the mutant to produce both astaxanthin and α-cuprenene. (B) In the strain ΔE-Cop6 the Cop6 gene has been inserted in the crtE gene causing the disruption of the carotenoid production at the GGPP synthesis level. (C) When Cop6 is inserted in the crtYB gene, the ΔYB-Cop6 strain is created. While there is still expression of the GGPPS, phytoene cannot be produced anymore, blocking the production of astaxanthin one step downstream of the ΔE-Cop6.
Paper: Production of α-cuprenene in Xanthophyllomyces dendrorhous: a step closer to a potent terpene biofactory. Elena Melillo, et al. Microb Cell Fact. 2013;12:13-13. PMC3626582, F2
Pathway figure: Schematic representation of X
